A drug

Properties
- Formula: C24H24F2N8O2
- Exact mass: 494.1990
- Mol weight: 494.50

Efficacy
- Antineoplastic, Extracellular signal-regulated kinase inhibitor

Targets
- ERK

Pathways of the targets
- MAPK signaling pathway (hsa04010)
- Ras signaling pathway (hsa04014)
- Pathways in cancer (hsa05200)

The drug described above: Tizaterkib (USAN/INN)
KEGG drug D12921

Classification
- Target-based classification of drugs > Protein kinases > Serine/threonine kinases > CMGC group > ERK

Comment
- Chemical structure group: DG03312

Cross-references
- CAS: 2097416-76-5
- PubChem: 497621334
- PDB-CCD: LHZ[PDBj]
